1-(9Z,12Z,15Z-octadecatrienoyl)-2-(7Z,10Z,13Z-hexadecatrienoyl)-3-O-beta-D-galactosyl-sn-glycerol (cpd24375) in ModelSEED biochemistry

formula C43H70O10, charge 0, mass 746.0; SMILES CC/C=C\C/C=C\C/C=C\CCCCCCCC(=O)OC[C@H](CO[C@@H]1O[C@H](CO)[C@H](O)[C@H](O)[C@H]1O)OC(=O)CCCCC/C=C\C/C=C\C/C=C\CC; InChIKey ZRLAOEYZSKXGSL-RZRNQMRLSA-N

Synonyms: 1-18:3-2-16:3-monogalactosyldiacylglycerol; 18:3-16:3-MGDG

MetaCyc CPD-2190

Formed in:
- 1-(9Z,12Z-octadecadienoyl)-2-(7Z,10Z,13Z-hexadecatrienoyl)-3-O-beta-D-galactosyl-sn-glycerol <=> 2 H+ + 1-(9Z,12Z,15Z-octadecatrienoyl)-2-(7Z,10Z,13Z-hexadecatrienoyl)-3-O-beta-D-galactosyl-sn-glycerol (rxn24775, EC 1.14.99.-)
- 1-(9Z,12Z,15Z-octadecatrienoyl)-2-(7Z,10Z-hexadecadienoyl)-3-O-beta-D-galactosyl-sn-glycerol <=> 2 H+ + 1-(9Z,12Z,15Z-octadecatrienoyl)-2-(7Z,10Z,13Z-hexadecatrienoyl)-3-O-beta-D-galactosyl-sn-glycerol (rxn24791, EC 1.14.99.-)
- UDP + 1-18:2-2-16:0-digalactosyldiacylglycerol => UDP-galactose + 7 H+ + 1-(9Z,12Z,15Z-octadecatrienoyl)-2-(7Z,10Z,13Z-hexadecatrienoyl)-3-O-beta-D-galactosyl-sn-glycerol (rxn38927, EC 2.4.1.241)
- UDP + 1-18:3-2-16:0-digalactosyldiacylglycerol => UDP-galactose + 5 H+ + 1-(9Z,12Z,15Z-octadecatrienoyl)-2-(7Z,10Z,13Z-hexadecatrienoyl)-3-O-beta-D-galactosyl-sn-glycerol (rxn38928, EC 2.4.1.241)
- UDP + 1-16:0-2-18:2-digalactosyldiacylglycerol => UDP-galactose + 7 H+ + 1-(9Z,12Z,15Z-octadecatrienoyl)-2-(7Z,10Z,13Z-hexadecatrienoyl)-3-O-beta-D-galactosyl-sn-glycerol (rxn38929, EC 2.4.1.241)
- UDP + 1-16:0-2-18:3-digalactosyldiacylglycerol => UDP-galactose + 5 H+ + 1-(9Z,12Z,15Z-octadecatrienoyl)-2-(7Z,10Z,13Z-hexadecatrienoyl)-3-O-beta-D-galactosyl-sn-glycerol (rxn38930, EC 2.4.1.241)
- O2 + 2 H+ + 1-(9Z,12Z,15Z-octadecatrienoyl)-2-(7Z,10Z-hexadecadienoyl)-3-O-beta-D-galactosyl-sn-glycerol + 2 Reduced-ferredoxins <=> 2 H2O + 1-(9Z,12Z,15Z-octadecatrienoyl)-2-(7Z,10Z,13Z-hexadecatrienoyl)-3-O-beta-D-galactosyl-sn-glycerol + 2 Oxidized-ferredoxins (rxn44431)
- O2 + 2 H+ + 1-(9Z,12Z-octadecadienoyl)-2-(7Z,10Z,13Z-hexadecatrienoyl)-3-O-beta-D-galactosyl-sn-glycerol + 2 Reduced-ferredoxins <=> 2 H2O + 1-(9Z,12Z,15Z-octadecatrienoyl)-2-(7Z,10Z,13Z-hexadecatrienoyl)-3-O-beta-D-galactosyl-sn-glycerol + 2 Oxidized-ferredoxins (rxn46993)
Consumed in:
- UDP-galactose + 1-(9Z,12Z,15Z-octadecatrienoyl)-2-(7Z,10Z,13Z-hexadecatrienoyl)-3-O-beta-D-galactosyl-sn-glycerol <=> UDP + H+ + 1-(9Z,12Z,15Z-octadecatrienoyl)-2-(7Z,10Z,13Z-hexadecatrienoyl)-3-O-[alpha-D-galactosyl-(1->6)-O-beta-D-galactosyl]-sn-glycerol (rxn22690, EC 2.4.1.241)
- UDP-galactose + 9 H+ + 1-(9Z,12Z,15Z-octadecatrienoyl)-2-(7Z,10Z,13Z-hexadecatrienoyl)-3-O-beta-D-galactosyl-sn-glycerol => UDP + 1-18:1-2-16:0-digalactosyldiacylglycerol (rxn38926, EC 2.4.1.241)